EC 3.4.21.34: plasma kallikrein (BRENDA) (part 1 of 5)
Reaction: selective cleavage of some Arg-/- and Lys-/- bonds, including Lys-/-Arg and Arg-/-Ser in (human) kininogen to release bradykinin
Class: Hydrolases > Acting on peptide bonds (peptidases) > Serine endopeptidases
Synonyms: bradykininogenase, callicrein, depot-Padutin, dilminal D, EC 3.4.21.8, EC 3.4.4.21, Fletcher factor, glumorin, HPK, kallidinogenase, kallikrein, kallikrein I, kallikrein II, kininogenase, kininogenin, KLK13, KLK2, KLK3, KLK4, KLK5, KLKb1, onokrein P, padreatin, padutin, pancreatic kallikrein, PK, PKal, PKKS, plasma beta-kallikrein, plasma kallikrein, plasma kallikrein–kinin system, plasma KK, Plasma prekallikrein, plasma prokallikrein, porcine pancreatic kallikrein, PPK, prekallikrein, RPK, serum kallikrein, SmSP1, urinary kallikrein, urokallikrein

Protein:
- Bos taurus, Sus scrofa, Homo sapiens, Lachesis muta, Mus musculus, Rattus norvegicus, Cricetulus griseus, Macaca fascicularis [Colman 1976, Mashiko 1996, Evans 1996, Oliva 1999, Diniz 1992, Tada 1998, Seidah 1990, Paquin 1989, Heimark 1981, Naess 1992, Cavalcanti 2002, Parthasarathy 2002, Almeida 2000, Oliva 2001a, Dulinski 2003, Tada 2001, Fukumizu 1999, Okada 2000, Oliva 2001b, Rojkjaer 1999, Hayashi 2002, Gozzo 2002, Peek 2002, Kirchhofer 2003, Cerf 2000]
- further papers [Sulikowski 2002, Briseid 2002, Shariat-Madar 2005, Barros 2004, Neth 2005, Vonnahme 2004, Young 2006, Shariat-Madar 2004, Storini 2006, Ravindran 2004, Gozzo 2006, Isawa 2007, Schmaier 2008, Govers-Riemslag 2007, Sainz 2007, Saito 2008, Lima 2008, Planque 2008, Lehmann 2008, Phipps 2009, Lilla 2009, Sexton 2009, Stoop 2010, Abid 2009, Pnitz 2009]
- further papers [Almeida 2010, Earl 2011, Vergiliana 2010, Varano Della Vergiliana 2011, Yasuda 2011, Abdallah 2010, Liu 2011, Renne 2015, Ravindran 2012, Kenniston 2014, Koumandou 2013, Veronez 2014, Renne 2012, Bjoerkqvist 2013, Feener 2013, Ottaiano 2017, Lieb 2015, Fischer 2019, Schmaier 2018, Motta 2017, Teufel 2018, Goebel 2019]
- kallikrein I, kallikrein II; Homo sapiens [Nagase 1981, Van der Graaf 1982, Heber 1978, Colman 1976, Sampaio 1974]
- patients with pemphigus foliaceus (autoimmune blistering disease) and control; Homo sapiens [Rosatelli 2005]
- KLK6 (Q92876); Homo sapiens [Tang 2005]
- KLKB1 (P03952); Homo sapiens [Fink 2007, Baeriswyl 2012, Kenniston 2014, Pathak 2013, Partridge 2019, Li 2019]
- KLKB1 (P03952) (gene KLK3 or KLKB1, plasma kallikrein precursor); Homo sapiens [Boeckmann 2003]
- Klkb1 (P14272) (gene KLKB1 or PK, plasma kallikrein precursor); Rattus norvegicus [Boeckmann 2003]
- Klkb1 (P26262); Mus musculus [Xu 2018]
- Klkb1 (P26262) (gene KLKB1 or KLK3 or PK, plasma kallikrein precursor); Mus musculus [Boeckmann 2003]
- Q9TYH4 (from golden hamster liver or Biomphalaria glabrata); Schistosoma mansoni [Cocude 1999]

Natural substrates and products:
- active plasma kallikrein localizes to mast cells and regulates epithelial cell apoptosis, adipocyte differentiation and stromal remodeling during mammary gland involution; Mus musculus [Lilla 2009]
- cathepsin may control the activity of plasma prekallikrein/kallikrein system proteins associated with either the cell surface or the extracellular matrix in (patho)physiological processes; Homo sapiens [Barros 2004]
- defects in gene KLKB1 cause Fletcher factor deficiency, a blood coagulation defect; Homo sapiens [Boeckmann 2003]
- enzyme activity is enhanced in orthotopic liver transplant recipients; Homo sapiens [Hayashi 2002]
- involved in inflammatory processes via hydrolysis of complement; Homo sapiens [Sulikowski 2002]
- involved in plasma and vascular fibrinolytic activity; Homo sapiens [Rojkjaer 1999]
- kallikrein participates in the surface-dependent activation of blood coagulation, fibrinolysis, kinin generation and inflammation, it has different specific cellular functions dependent on the tissue, overview; Homo sapiens [Fink 2007]
- overexpression of prolylcarboxypeptidase in CHO cells enhances plasma prekallikrein activation; Cricetulus griseus [Shariat-Madar 2005]
- plasma kallikrein activates neutrophil aggregation and degranulation, the enzyme is part of the kallikrein-kininogen-kinin system, KKS, kininogen plays a role in signaling pathways via the kininogen receptors, mechanism of inflammation related to KKS, overview; Homo sapiens [Sainz 2007]
- the enzyme involved in intrinsic blood clotting, the kallikrein-kinin system and fibrinolysis; Homo sapiens [Gozzo 2006]
- the enzyme is part of the kallikrein-kininogen-kinin system, KKS, overview; Homo sapiens [Isawa 2007]
- the enzyme is part of the plasma kallikrein-kininogen-kinin system, PKKS, which is involved in cardiovascular disease and artherothrombosis, e.g. coronary heart disease and stroke in middle-aged men, overview; Homo sapiens [Govers-Riemslag 2007]
- the enzyme is part of the plasma kallikrein/kinin system that consists of the protein factor XII, prekallikrein, and high-molecular-weight kininogen, intravascular assembly of the plasma kallikrein/kinin system, overview, it acts as a surface-activated coagulation system arising when blood or plasma interacts with artificial surfaces, kallikrein is involved in development of arterial thrombosis, mechanisms, overview; Homo sapiens [Schmaier 2008]
- the review indicates how the plasma kallikrein/kinin system and the plasma renin-angiotensin system are activated and interact in endotoxin or related forms of induced sepsis. Activation of both the plasma kallikrein/kinin system and the plasma renin-angiotensin system can lead to increased nitric oxide and prostaglandin formation; Homo sapiens [Shariat-Madar 2004]
- additional information; comment, then products: may play a role in invasion of the host immune response (not stated); Schistosoma mansoni [Cocude 1999]
- factor B + H2O -> factor Bb + ?; Homo sapiens [Bjoerkqvist 2013]
- factor FXII + H2O -> activated factor XII + ? (cleavage between Arg and Val); Homo sapiens [Pathak 2013]
- factor H + H2O -> ?; Homo sapiens [Saito 2008]
- factor X + H2O -> factor XIIa + ?; Mus musculus [Feener 2013]
- factor XI + H2O -> activated factor XI + ? (proteolytic activation); Homo sapiens [Isawa 2007, Govers-Riemslag 2007]
- factor XI + H2O -> activated factor XI + ? (proteolytic activation, part of the coagulation cascade); Homo sapiens [Sainz 2007]
- factor XII + H2O -> activated factor XII; Homo sapiens, Mus musculus [Li 2019, Goebel 2019]
- factor XII + H2O -> activated factor XII + ?; Homo sapiens, Mus musculus [Lehmann 2008, Renne 2015, Fischer 2019]
- factor XII + H2O -> activated factor XII + ? (proteolytic activation); Homo sapiens [Isawa 2007, Schmaier 2008, Govers-Riemslag 2007, Sainz 2007]
- factor XII + H2O -> factor XIIa + ?; Homo sapiens [Bjoerkqvist 2013]
- factor XII + H2O => ? (activation of the factor XII, bound to negatively charged surfaces); Homo sapiens, Rattus norvegicus, Mus musculus [Boeckmann 2003]
- high molecular weight kininogen + H2O -> bradykinin + fragments of kininogen; Mus musculus, Homo sapiens [Feener 2013, Ottaiano 2017, Motta 2017]
- high-molecular-weight kininogen + H2O -> bradykinin + fragments of kininogen; Mus musculus, Homo sapiens [Renne 2012, Bjoerkqvist 2013, Schmaier 2018]
- high-molecular-weight kininogen + H2O -> bradykinin + fragments of kininogen (cleavage between Lys and Arg as wekk as Arg and Ser); Homo sapiens [Pathak 2013]
- high-molecular-weight kininogen + H2O -> high-molecular-weight kinin + bradykinin (pathways involving high-molecular-weight kininogen/high-molecular-weight kinin, overview; product: bradykinin is Arg-Pro-Pro-Gly-Phe-Ser-Pro-Phe-Arg); Homo sapiens [Sainz 2007]
- high-molecular-weight kininogen + H2O -> high-molecular-weight kinin + bradykinin (product: bradykinin is Arg-Pro-Pro-Gly-Phe-Ser-Pro-Phe-Arg); Homo sapiens [Isawa 2007, Schmaier 2008]
- kininogen + H2O -> ? (cleaves Lys-Arg and Arg-Ser bonds in kininogen to produce bradykinin, participates in early phase of intrinsic blood coagulation); Homo sapiens, Bos taurus [Nagase 1981, Van der Graaf 1982, Heber 1978, Colman 1976, Sampaio 1974, Evans 1996]
- kininogen + H2O -> bradykinin + ?; Homo sapiens, Rattus norvegicus [Lehmann 2008, Phipps 2009]
- kininogen + H2O -> bradykinin + ? (the presence of S at P1' position for bradykinin release by human plasma kallikrein appears to be essential); Homo sapiens [Lima 2008]
- kininogen + H2O -> bradykinin + fragments of kininogen; Homo sapiens, Rattus norvegicus, Mus musculus, Macaca fascicularis [Vergiliana 2010, Varano Della Vergiliana 2011, Liu 2011, Renne 2015, Ravindran 2012, Kenniston 2014, Koumandou 2013, Veronez 2014, Fischer 2019, Xu 2018, Teufel 2018, Partridge 2019, Li 2019, Goebel 2019]
- kininogen + H2O => bradykinin + fragment of kininogen; Homo sapiens [Cavalcanti 2002, Tada 2001, Fukumizu 1999, Rojkjaer 1999]
- kininogen + H2O => bradykinin + fragment of kininogen (enzyme is a cofactor in blood coagulation and modulates inflammation through release of bradykinin); Homo sapiens [Cerf 2000]
- kininogen + H2O => bradykinin + fragment of kininogen (part of kallikrein-kininsystem; product: bradykinin is a potent mediator of inflammatory response); Homo sapiens [Gozzo 2002]
- kininogen + H2O => bradykinin + fragments of kininogen (high-molecular weight kininogen); Homo sapiens, Rattus norvegicus, Mus musculus [Boeckmann 2003]
- kininogen + H2O => bradykinin + fragments of kininogen (high-molecular weight kininogen, involved in inflammatory reaction); Homo sapiens [Dulinski 2003]
- kininogen + H2O => heavy chain of kininogen + light chain of kininogen + bradykinin (high molecular weight substrate, serine protease; product: bradykinin is an inflammatory peptide); Homo sapiens [Parthasarathy 2002]
- low-molecular-weight kininogen + H2O -> low-molecular-weight kinin + kallidin (product: kallidin is Lys-bradykinin or Lys-Arg-Pro-Pro-Gly-Phe-Ser-Pro-Phe-Arg); Homo sapiens [Isawa 2007, Sainz 2007]
- modified kininogen + H2O => bradykinin + fragments of kininogen (high-molecular weight kininogen digested by human neutrophil elastase); Homo sapiens [Dulinski 2003]
- plasminogen + H2O -> plasmin + ?; Mus musculus [Lilla 2009]
- pro-urokinase type plasminogen activator + H2O -> urokinase type plasminogen activator + ?; Homo sapiens [Bjoerkqvist 2013]
- Prorenin + H2O -> Renin + ?; Mus musculus, Homo sapiens [Renne 2015, Bjoerkqvist 2013]
- Prorenin + H2O => Renin + ? (activation of prorenin); Homo sapiens [Almeida 2000]
- Prorenin + H2O => Renin + ? (activation of prorenin, involved in the renin-angiotensin system); Homo sapiens, Rattus norvegicus, Mus musculus [Boeckmann 2003]

References:
[Nagase 1981] Nagase, H.; Barrett, A.J. Human plasma kallikrein (1981), Biochem. J., 193, 187-192.
[Van der Graaf 1982] Van der Graaf, F.; Tans, G.; Bouma, B.N.; Griffin, J.H. Isolation and functional properties of the heavy and light chains of human plasma kallikrein (1982), J. Biol. Chem., 257, 14300-14305.
[Heber 1978] Heber, H.; Geiger, R.; Heimburger, N. Human plasma kallikrein: Purification, enzyme characterization and quantitative determination in plasma (1978), Hoppe-Seyler's Z. Physiol. Chem., 359, 659-669.
[Colman 1976] Colman, R.W.; Bagdasarian, A. Human kallikrein and prekallikrein (1976), Methods Enzymol., 45, 303-322.
[Sampaio 1974] Sampaio, C.; Wong, S.C.; Shaw, E. Human plasma kallikrein (1974), Arch. Biochem. Biophys., 165, 133-139.
[Mashiko 1996] Mashiko, H.; Kato, K.; Fujii, K.I.; Takahashi, H. Studies on factor XII in porcine plasma: purification and its conversion to activated form by porcine plasma kallikrein (1996), Biochim. Biophys. Acta, 1296, 198-206.
[Evans 1996] Evans, D.M.; Jones, D.M.; Pitt, G.R.; Suerias-Diaz, J.; Horton, J.; Ashworth, D.; Olsson, H.; Szelke, M. Selective inhibitors of plasma kallikrein (1996), Immunopharmacology, 32, 115-116.
[Oliva 1999] Oliva, M.L.V.; Andrade, S.; Batista, I.F.C.; Sampaio, M.U.; Juliano, M.; Fritz, H.; Auerswald, E.A.; Sampaio, C.A.M. Human plasma kallikrein and tissue kallikrein binding to a substrate based on the reactive site of a factor Xa inhibitor isolates from Bauhinia ungulata seeds (1999), Immunopharmacology, 45, 145-149.
[Diniz 1992] Diniz, M.R.V.; Oliveira, E.B. Purification and properties of a kininogenin from the venom of Lachesis muta (bushmaster) (1992), Toxicon, 30, 247-258.
[Tada 1998] Tada, M.; Wanaka, K.; Okamoto, S.; Okamoto, U.; Nakaya, Y.; Horie, N.; Hijkata-Okunomiya, A.; Tsuda, Y.; Okada, Y. Purification method for human plasma kallikrein by a new affinity chromatography (1998), Biol. Pharm. Bull., 21, 105-108.
[Seidah 1990] Seidah, N.G.; Sawyer, N.; Hamelin, J.; Mion, P.; Beaubien, G.; Brachpapa, L.; Rochemont, J.; Mbikay, M.; Chretien, M. Mouse plasma kallikrein: cDNA structure, enzyme characterization, and comparison of protein and mRNA levels among species (1990), DNA Cell Biol., 9, 737-748.
[Paquin 1989] Paquin, J.; Benjannet, S.; Sawyer, N.; Lazure, C.; Chretien, M.; Seidah, N.G. Rat plasma kallikrein: purification, NH2-terminal sequencing and development of a specific radioimmunoassay (1989), Biochim. Biophys. Acta, 999, 103-110.
[Heimark 1981] Heimark, R.L.; Davie, E.W. Bovine and human plasma prekallikrein (1981), Methods Enzymol., 80, 157-173.
[Naess 1992] Naess, F.; Roeise, O.; Johansen, H.T.; Stadaas, J.O.; Aasen, A.O. Hemodynamic and proteolytic effects of intravenous injection of purified human plasma kallikrein (1992), Am. J. Physiol., 263, 405-409.
[Boeckmann 2003] Boeckmann, B.; Bairoch, A.; Apweiler, R.; Blatter, M.C.; Estreicher, A.; Gasteiger, E.; Martin M.J.; Michoud, K.; O'Donovan, C.; Phan, I.; Pilbout, S.; Schneider, M. The SWISS-PROT protein knowledgebase and its supplement TrEMBL (2003), Nucleic Acids Res., 31, 365-370.
[Cavalcanti 2002] Cavalcanti, M.d.S.M.; Oliva, M.L.V.; Fritz, H.; Jochum, M.; Mentele, R.; Sampaio, M.; Coelho, L.C.B.B.; Batista, I.F.C.; Sampaio, C.A.M. Characterization of a Kunitz trypsin inhibitor with one disulfide bridge purified from Swartzia pickellii (2002), Biochem. Biophys. Res. Commun., 291, 635-639.
[Parthasarathy 2002] Parthasarathy, N.; Torti, S.V.; Torti, F.M. Ferritin binds to light chain of human H-kininogen and inhibits kallikrein-mediated bradykinin release (2002), Biochem. J., 365, 279-286.
[Almeida 2000] Almeida, P.C.; Chagas, J.R.; Cezari, M.H.; Juliano, M.A.; Juliano, L. Hydrolysis by plasma kallikrein of fluorogenic peptides derived from prorenin processing site (2000), Biochim. Biophys. Acta, 1479, 83-90.
[Oliva 2001a] Oliva, M.L.; Santomauro-Vaz, E.M.; Andrade, S.A.; Juliano, M.A.; Pott, V.J.; Sampaio, M.U.; Sampaio, C.A. Synthetic peptides and fluorogenic substrates related to the reactive site sequence of Kunitz-type inhibitors isolated from Bauhinia: interaction with human plasma kallikrein (2001), Biol. Chem., 382, 109-113.
[Dulinski 2003] Dulinski, R.; Suder, P.; Guevara-Lora, I.; Rapala-Kozik, M.; Potempa, J.; Silberring, J.; Imamura, T.; Travis, J.; Kozik, A. Attenuated kinin release from human neutrophil elastase-pretreated kininogens by tissue and plasma kallikreins (2003), Biol. Chem., 384, 929-937.
[Tada 2001] Tada, M.; Tsuda, Y.; Wanaka, K.; Hijikata-Okunomiya, A.; Horie, N.; Okamoto, U.; Okamoto, S.; Okada, Y. Isolation of plasma kallikrein by high efficiency affinity chromatography and its characterization (2001), Biol. Pharm. Bull., 24, 520-524.
[Fukumizu 1999] Fukumizu, A.; Tsuda, Y.; Wanaka, K.; Tada, M.; Okamoto, S.; Hijikata-Okunomiya, A.; Okada, Y. Amino acids and peptides. LIII. Synthesis and biological activities of some pseudo-peptide analogs of PKSI-527, a plasma kallikrein selective inhibitor: the importance of the peptide backbone (1999), Chem. Pharm. Bull., 47, 1141-1144.
[Okada 2000] Okada, Y.; Tsuda, Y.; Tada, M.; Wanaka, K.; Okamoto, U.; Hijikata-Okunomiya, A.; Okamoto, S. Development of potent and selective plasmin and plasma kallikrein inhibitors and studies on the structure-activity relationship (2000), Chem. Pharm. Bull., 48, 1964-1972.
[Oliva 2001b] Oliva, M.L.; Mendes, C.R.; Santomauro-Vaz, E.M.; Juliano, M.A.; Mentele, R.; Auerswald, E.A.; Sampaio, M.U.; Sampaio, C.A. Bauhinia bauhinioides plasma kallikrein inhibitor: interaction with synthetic peptides and fluorogenic peptide substrates related to the reactive site sequence (2001), Curr. Med. Chem., 8, 977-984.
[Rojkjaer 1999] Rojkjaer, R.; Schmaier, A.H. Activation of the plasma kallikrein/kinin system on endothelial cell membranes (1999), Immunopharmacology, 43, 109-114.
[Hayashi 2002] Hayashi, J.; Salomon, D.R.; Hugli, T.E. Elevated kallikrein activity in plasma from stable liver transplant recipients (2002), Int. Immunopharmacol., 2, 1667-1680.
[Gozzo 2002] Gozzo, A.J.; Nunes, V.A.; Carmona, A.K.; Nader, H.B.; von Dietrich, C.P.; Silveira, V.L.; Shimamoto, K.; Ura, N.; Sampaio, M.U.; Sampaio, C.A.; Araujo, M.S. Glycosaminoglycans affect the action of human plasma kallikrein on kininogen hydrolysis and inflammation (2002), Int. Immunopharmacol., 2, 1861-1865.
[Peek 2002] Peek, M.; Moran, P.; Mendoza, N.; Wickramasinghe, D.; Kirchhofer, D. Unusual proteolytic activation of pro-hepatocyte growth factor by plasma kallikrein and coagulation factor XIa (2002), J. Biol. Chem., 277, 47804-47809.
[Kirchhofer 2003] Kirchhofer, D.; Peek, M.; Li, W.; Stamos, J.; Eigenbrot, C.; Kadkhodayan, S.; Elliott, J.M.; Corpuz, R.T.; Lazarus, R.A.; Moran, P. Tissue expression, protease specificity, and Kunitz domain functions of hepatocyte growth factor activator inhibitor-1B (HAI-1B), a new splice variant of HAI-1 (2003), J. Biol. Chem., 278, 36341-36349.
[Cerf 2000] Cerf, M.E.; Raidoo, D.M. Immunolocalization of plasma kallikrein in human brain (2000), Metab. Brain Dis., 15, 315-323.
[Cocude 1999] Cocude, C.; Pierrot, C.; Cetre, C.; Fontaine, J.; Godin, C.; Capron, A.; Khalife, J. Identification of a developmentally regulated Schistosoma mansoni serine protease homologous to mouse plasma kallikrein and human factor I (1999), Parasitology, 118, 389-396.
[Sulikowski 2002] Sulikowski, T.; Bauer, B.A.; Patston, P.A. alpha1-Proteinase inhibitor mutants with specificity for plasma kallikrein and C1s but not C1 (2002), Protein Sci., 11, 2230-2236.
[Briseid 2002] Briseid, K.; Johannesen, S. Part of purified human plasma kallikrein removed together with a remaining IgG fraction - immunoblot experiments and functional tests (2002), Scand. J. Clin. Lab. Invest., 62, 21-24.
[Shariat-Madar 2005] Shariat-Madar, Z.; Rahimy, E.; Mahdi, F.; Schmaier, A.H. Overexpression of prolylcarboxypeptidase enhances plasma prekallikrein activation on Chinese hamster ovary cells (2005), Am. J. Physiol. Heart Circ. Physiol., 289, H2697-H2703.
[Barros 2004] Barros, N.M.; Puzer, L.; Tersariol, I.L.; Oliva, M.L.; Sampaio, C.A.; Carmona, A.K.; da Motta, G. Plasma prekallikrein/kallikrein processing by lysosomal cysteine proteases (2004), Biol. Chem., 385, 1087-1091.
[Neth 2005] Neth, P.; Arnhold, M.; Sidarovich, V.; Bhoola, K.D.; Fink, E. Expression of the plasma prekallikrein gene: utilization of multiple transcription start sites and alternative promoter regions (2005), Biol. Chem., 386, 101-109.
[Vonnahme 2004] Vonnahme, K.A.; Fernando, S.C.; Ross, J.W.; Ashworth, M.D.; DeSilva, U.; Malayer, J.R.; Geisert, R.D. Porcine endometrial expression of kininogen, factor XII, and plasma kallikrein in cyclic and pregnant gilts (2004), Biol. Reprod., 70, 132-138.
[Young 2006] Young, W.B.; Rai, R.; Shrader, W.D.; Burgess-Henry, J.; Hu, H.; Elrod, K.C.; Sprengeler, P.A.; Katz, B.A.; Sukbuntherng, J.; Mordenti, J. Small molecule inhibitors of plasma kallikrein (2006), Bioorg. Med. Chem. Lett., 16, 2034-2036.
[Rosatelli 2005] Rosatelli, T.B.; Roselino, A.M.; Dellalibera-Joviliano, R.; Reis, M.L.; Donadi, E.A. Increased activity of plasma and tissue kallikreins, plasma kininase II and salivary kallikrein in pemphigus foliaceus (fogo selvagem) (2005), Br. J. Dermatol., 152, 650-657.
[Tang 2005] Tang, J.; Yu, C.L.; Williams, S.R.; Springman, E.; Jeffery, D.; Sprengeler, P.A.; Estevez, A.; Sampang, J.; Shrader, W.; Spencer, J.; Young, W.; McGrath, M.; Katz, B.A. Expression, crystallization, and three-dimensional structure of the catalytic domain of human plasma kallikrein (2005), J. Biol. Chem., 280, 41077-41089.
[Shariat-Madar 2004] Shariat-Madar, Z.; Schmaier, A.H. The plasma kallikrein/kinin and renin angiotensin systems in blood pressure regulation in sepsis (2004), J. Endotoxin Res., 10, 3-13.
[Storini 2006] Storini, C.; Bergamaschini, L.; Gesuete, R.; Rossi, E.; Maiocchi, D.; De Simoni, M.G. Selective inhibition of plasma kallikrein protects brain from reperfusion injury (2006), J. Pharmacol. Exp. Ther., 318, 849-854.
[Ravindran 2004] Ravindran, S.; Grys, T.E.; Welch, R.A.; Schapira, M.; Patston, P.A. Inhibition of plasma kallikrein by C1-inhibitor: role of endothelial cells and the amino-terminal domain of C1-inhibitor (2004), Thromb. Haemost., 92, 1277-1283.
[Gozzo 2006] Gozzo, A.J.; Nunes, V.A.; Cruz-Silva, I.; Carmona, A.K.; Nader, H.B.; Faljoni-Alario, A.; Sampaio, M.U.; Araujo, M.S. Heparin modulation of human plasma kallikrein on different substrates and inhibitors (2006), Biol. Chem., 387, 1129-1138.
[Fink 2007] Fink, E.; Bhoola, K.D.; Snyman, C.; Neth, P.; Figueroa, C.D. Cellular expression of plasma prekallikrein in human tissues (2007), Biol. Chem., 388, 957-963.
[Isawa 2007] Isawa, H.; Orito, Y.; Jingushi, N.; Iwanaga, S.; Morita, A.; Chinzei, Y.; Yuda, M. Identification and characterization of plasma kallikrein-kinin system inhibitors from salivary glands of the blood-sucking insect Triatoma infestans (2007), FEBS J., 274, 4271-4286.
[Schmaier 2008] Schmaier, A.H. Assembly, activation, and physiologic influence of the plasma kallikrein/kinin system (2008), Int. Immunopharmacol., 8, 161-165.
[Govers-Riemslag 2007] Govers-Riemslag, J.W.; Smid, M.; Cooper, J.A.; Bauer, K.A.; Rosenberg, R.D.; Hack, C.E.; Hamulyak, K.; Spronk, H.M.; Miller, G.J.; ten Cate, H. The plasma kallikrein-kinin system and risk of cardiovascular disease in men (2007), J. Thromb. Haemost., 5, 1896-1903.
[Sainz 2007] Sainz, I.M.; Pixley, R.A.; Colman, R.W. Fifty years of research on the plasma kallikrein-kinin system: from protein structure and function to cell biology and in-vivo pathophysiology (2007), Thromb. Haemost., 98, 77-83.
[Saito 2008] Saito, A. Plasma kallikrein is activated on dermatan sulfate and cleaves factor H (2008), Biochem. Biophys. Res. Commun., 370, 646-650.
[Lima 2008] Lima, A.R.; Alves, F.M.; Angelo, P.F.; Andrade, D.; Blaber, S.I.; Blaber, M.; Juliano, L.; Juliano, M.A. S(1) and S(2) subsite specificities of human plasma kallikrein and tissue kallikrein 1 for the hydrolysis of peptides derived from the bradykinin domain of human kininogen (2008), Biol. Chem., 389, 1487-1494.
[Planque 2008] Planque, C.; Li, L.; Zheng, Y.; Soosaipillai, A.; Reckamp, K.; Chia, D.; Diamandis, E.P.; Goodglick, L. A multiparametric serum kallikrein panel for diagnosis of non-small cell lung carcinoma (2008), Clin. Cancer Res., 14, 1355-1362.
[Lehmann 2008] Lehmann, A. Ecallantide (DX-88), a plasma kallikrein inhibitor for the treatment of hereditary angioedema and the prevention of blood loss in on-pump cardiothoracic surgery (2008), Expert. Opin. Biol. Ther., 8, 1187-1199.
[Phipps 2009] Phipps, J.A.; Clermont, A.C.; Sinha, S.; Chilcote, T.J.; Bursell, S.E.; Feener, E.P. Plasma kallikrein mediates angiotensin II type 1 receptor-stimulated retinal vascular permeability (2009), Hypertension, 53, 175-181.
[Lilla 2009] Lilla, J.N.; Joshi, R.V.; Craik, C.S.; Werb, Z. Active plasma kallikrein localizes to mast cells and regulates epithelial cell apoptosis, adipocyte differentiation and stromal remodeling during mammary gland involution (2009), J. Biol. Chem., 284, 13792-13803.
[Sexton 2009] Sexton, D.J.; Chen, T.; Martik, D.; Kuzmic, P.; Kuang, G.; Chen, J.; Nixon, A.E.; Zuraw, B.L.; Forteza, R.M.; Abraham, W.M.; Wood, C.R. Specific inhibition of tissue kallikrein 1 with a human monoclonal antibody reveals a potential role in airway diseases (2009), Biochem. J., 422, 383-392.
[Stoop 2010] Stoop, A.A.; Joshi, R.V.; Eggers, C.T.; Craik, C.S. Analysis of an engineered plasma kallikrein inhibitor and its effect on contact activation (2010), Biol. Chem., 391, 425-433.
[Abid 2009] Abid, K.; Rochat, B.; Lassahn, P.G.; Stoecklin, R.; Michalet, S.; Brakch, N.; Aubert, J.F.; Vatansever, B.; Tella, P.; De Meester, I.; Grouzmann, E. Kinetic study of neuropeptide Y (NPY) proteolysis in blood and identification of NPY3-35: a new peptide generated by plasma kallikrein (2009), J. Biol. Chem., 284, 24715-24724.
[Pnitz 2009] Pnitz, V.; Govers-Riemslag, J.; Brgger-Andersen, T.; Ten Cate, H.; Nilsen, D. Inhibitor complexes of the plasma kallikrein-kinin system and outcome prediction in patients following admission for chest pain (2009), J. Thromb. Haemost., 7, 1231-1233.
[Almeida 2010] Almeida, S.S.; Barros, C.C.; Moraes, M.R.; Russo, F.J.; Haro, A.S.; Rosa, T.S.; Alves, M.F.; Pesquero, J.B.; Carmona, A.K.; Bacurau, R.F.; Araujo, R.C. Plasma Kallikrein and Angiotensin I-converting enzyme N- and C-terminal domain activities are modulated by the insertion/deletion polymorphism (2010), Neuropeptides, 44, 139-143.
[Earl 2011] Earl, S.T.; Richards, R.; Johnson, L.A.; Flight, S.; Anderson, S.; Liao, A.; de Jersey, J.; Masci, P.P.; Lavin, M.F. Identification and characterisation of Kunitz-type plasma kallikrein inhibitors unique to Oxyuranus sp. snake venoms (2011), Biochimie, 94, 365-373.
[Vergiliana 2010] Vergiliana, J.F.; Asokananthan, N.; Stewart, G.A. Activation of the plasma kallikrein-kinin system on human lung epithelial cells (2010), Biol. Chem., 391, 1067-1077.
[Varano Della Vergiliana 2011] Varano Della Vergiliana, J.F.; Lansley, S.; Tan, A.L.; Creaney, J.; Lee, Y.C.; Stewart, G.A. Mesothelial cells activate the plasma kallikrein-kinin system during pleural inflammation (2011), Biol. Chem., 392, 633-642.
[Yasuda 2011] Yasuda, Y.; Lu, Z.; Kato, N.; Jomori, T. Change in blood kinin and plasma porcine pancreatic kallikrein concentrations after oral administration of kallikrein formulation in dog (2011), Biol. Pharm. Bull., 34, 1518-1521.
[Abdallah 2010] Abdallah, R.T.; Keum, J.S.; El-Shewy, H.M.; Lee, M.H.; Wang, B.; Gooz, M.; Luttrell, D.K.; Luttrell, L.M.; Jaffa, A.A. Plasma kallikrein promotes epidermal growth factor receptor transactivation and signaling in vascular smooth muscle through direct activation of protease-activated receptors (2010), J. Biol. Chem., 285, 35206-35215.
[Liu 2011] Liu, J.; Gao, B.B.; Clermont, A.C.; Blair, P.; Chilcote, T.J.; Sinha, S.; Flaumenhaft, R.; Feener, E.P. Hyperglycemia-induced cerebral hematoma expansion is mediated by plasma kallikrein (2011), Nat. Med., 17, 206-210.
[Renne 2015] Renne, T. The vascular side of plasma kallikrein (2015), Blood, 125, 589-590.
[Baeriswyl 2012] Baeriswyl, V.; Rapley, H.; Pollaro, L.; Stace, C.; Teufel, D.; Walker, E.; Chen, S.; Winter, G.; Tite, J.; Heinis, C. Bicyclic peptides with optimized ring size inhibit human plasma kallikrein and its orthologues while sparing paralogous proteases (2012), ChemMedChem, 7, 1173-1176.
[Ravindran 2012] Ravindran, S.; Schapira, M.; Patston, P.A. Modulation of C1-inhibitor and plasma kallikrein activities by type IV collagen (2012), Int. J. Biomater., 2012, 212417.
[Kenniston 2014] Kenniston, J.; Faucette, R.; Martik, D.; Comeau, S.; Lindberg, A.; Kopacz, K.; Conley, G.; Chen, J.; Viswanathan, M.; Kastrapeli, N.; Cosic, J.; Mason, S.; DiLeo, M.; Abendroth, J.; Kuzmic, P.; Ladner, R.; Edwards, T.; TenHoor, C.; Adelman, B.; Nixon, A.; Inhibition of plasma kallikrein by a highly specific active site blocking antibody (2014), J. Biol. Chem., 289, 23596-23608.
[Koumandou 2013] Koumandou, V.L.; Scorilas, A. Evolution of the plasma and tissue kallikreins, and their alternative splicing isoforms (2013), PLoS ONE, 8, e68074.
[Veronez 2014] Veronez, C.L.; Nascimento, F.D.; Melo, K.R.; Nader, H.B.; Tersariol, I.L.; Motta, G. The involvement of proteoglycans in the human plasma prekallikrein interaction with the cell surface (2014), PLoS ONE, 9, e91280.
[Renne 2012] Renne, T.; Gruber, A. Plasma kallikrein: Novel functions for an old protease (2012), Thromb. Haemost., 107, 1012-1013.
[Bjoerkqvist 2013] Bjoerkqvist, J.; Jaemsae, A.; Renne, T. Plasma kallikrein: the bradykinin-producing enzyme (2013), Thromb. Haemost., 110, 399-407.
[Pathak 2013] Pathak, M.; Wong, S.S.; Dreveny, I.; Emsley, J. Structure of plasma and tissue kallikreins (2013), Thromb. Haemost., 110, 423-433.
[Feener 2013] Feener, E.P.; Zhou, Q.; Fickweiler, W. Role of plasma kallikrein in diabetes and metabolism (2013), Thromb. Haemost., 110, 434-441.
[Ottaiano 2017] Ottaiano, T.F.; Andrade, S.S.; de Oliveira, C.; Silva, M.C.C.; Buri, M.V.; Juliano, M.A.; Girao, M.J.B.C.; Sampaio, M.U.; Schmaier, A.H.; Wlodawer, A.; Maffei, F.H.A.; Oliva, M.L.V. Plasma kallikrein enhances platelet aggregation response by subthreshold doses of ADP (2017), Biochimie, 135, 72-81 .
[Lieb 2015] Lieb, W.; Chen, M.; Teumer, A.; De Boer, R.; Lin, H.; Fox, E.; Musani, S.; Wilson, J.; Wang, T.; Voelzke, H.; Petersen, A.; Meisinger, C.; Nauck, M.; Schlesinger, S.; Li, Y.; Menard, J.; Hercberg, S.; Wichmann, H.; Voelker, U.; Rawal, R.; Bidlingmaier, M. Genome-wide meta-analyses of plasma renin activity and concentration reveal association with the kininogen 1 and prekallikrein genes (2015), Circ. Cardiovasc. Genet., 8, 131-140 .
[Fischer 2019] Fischer, C.; Lamer, T.; Wang, W.; McKinnie, S.M.K.; Iturrioz, X.; Llorens-Cortes, C.; Oudit, G.Y.; Vederas, J.C. Plasma kallikrein cleaves and inactivates apelin-17 Palmitoyl- and PEG-extended apelin-17 analogs as metabolically stable blood pressure-lowering agents (2019), Eur. J. Med. Chem., 166, 119-124 .
[Xu 2018] Xu, M.; Chen, Y.; Xu, P.; Andreasen, P.A.; Jiang, L.; Li, J.; Huang, M. Crystal structure of plasma kallikrein reveals the unusual flexibility of the S1 pocket triggered by Glu217 (2018), FEBS Lett., 592, 2658-2667 .
[Schmaier 2018] Schmaier, A.H. Plasma prekallikrein its role in hereditary angioedema and health and disease (2018), Front. Med., 5, 3-3 .
[Motta 2017] Motta, G.; Tersariol, I.L.S. Modulation of the plasma kallikrein-kinin system proteins performed by heparan sulfate proteoglycans (2017), Front. Physiol., 8, 481 .
[Teufel 2018] Teufel, D.P.; Bennett, G.; Harrison, H.; van Rietschoten, K.; Pavan, S.; Stace, C.; Le Floch, F.; Van Bergen, T.; Vermassen, E.; Barbeaux, P.; Hu, T.T.; Feyen, J.H.M.; Vanhove, M. Stable and long-lasting, novel bicyclic peptide plasma kallikrein inhibitors for the treatment of diabetic macular edema (2018), J. Med. Chem., 61, 2823-2836 .
[Partridge 2019] Partridge, J.R.; Choy, R.M.; Silva-Garcia, A.; Yu, C.; Li, Z.; Sham, H.; Metcalf, B. Structures of full-length plasma kallikrein bound to highly specific inhibitors describe a new mode of targeted inhibition (2019), J. Struct. Biol., 206, 170-182 .
[Li 2019] Li, C.; Voos, K.M.; Pathak, M.; Hall, G.; McCrae, K.R.; Dreveny, I.; Li, R.; Emsley, J. Plasma kallikrein structure reveals apple domain disc rotated conformation compared to factor XI (2019), J. Thromb. Haemost., 17, 759-770 .
[Goebel 2019] Goebel, K.; Asaridou, C.M.; Merker, M.; Eichler, S.; Herrmann, A.M.; Geuss, E.; Ruck, T.; Schuengel, L.; Groeneweg, L.; Narayanan, V.; Schneider-Hohendorf, T.; Gross, C.C.; Wiendl, H.; Kehrel, B.E.; Kleinschnitz, C.; Meuth, S.G. Plasma kallikrein modulates immune cell trafficking during neuroinflammation via PAR2 and bradykinin release (2019), Proc. Natl. Acad. Sci. USA, 116, 271-276 .